Mycobactin biosynthesis: steps and enzymes across species

Class: Siderophore biosynthesis. Curated in 6 organisms.

Members:
- Medium/long-chain-fatty-acid--[acyl-carrier-protein] ligase MbtM (EC 6.2.1.20, 6.2.1.47), 6 proteins: a long-chain fatty acid + holo-[ACP] + ATP = a long-chain fatty acyl-[ACP] + AMP + diphosphate; a medium-chain fatty acid + holo-[ACP] + ATP = a medium-chain fatty acyl-[ACP] + AMP + diphosphate
- Phenyloxazoline synthase MbtB (EC 6.3.2.-), 5 proteins
- L-lysine N6-monooxygenase MbtG (EC 1.14.13.59), 5 proteins: L-lysine + NADPH + O2 = N(6)-hydroxy-L-lysine + NADP(+) + H2O
- Lysine N-acyltransferase MbtK (EC 2.3.1.-), 5 proteins
- Acyl carrier protein MbtL, 5 proteins
- Acyl-[acyl-carrier-protein] dehydrogenase MbtN (EC 1.3.99.-), 5 proteins
- Salicylate synthase (EC 5.4.99.5, 4.2.99.21, 5.4.4.2), 4 proteins: chorismate = isochorismate; isochorismate = salicylate + pyruvate; chorismate = prephenate
- Salicyl-AMP ligase / salicyl-S-ArCP synthetase (EC 6.2.1.-, 2.7.7.-), 1 protein: salicylate + ATP + H(+) = 2-hydroxybenzoyl-5'-AMP + diphosphate; 2-hydroxybenzoyl-5'-AMP + holo-[ACP] = salicyl-[ACP] + AMP + H(+)
